Relations of Homo sapiens ARHGAP42P3 in Comparative Toxicogenomics Database, through Pathway Commons

ARHGAP42P3 is affected by nickel sulfate [PMID 22714537].